bixin biosynthesis (MetaCyc pathway; reactions matched in BKMS-react)

-  (EC 1.13.12): all-trans-lycopene + dioxygen = sulcatone + bixin aldehyde
   note: natural substrates
   ids: MetaCyc RXN-8236
-  (EC 2.1.1): S-adenosyl-L-methionine + norbixin = bixin + S-adenosyl-L-homocysteine
   note: natural substrates
   ids: MetaCyc RXN-8238
-  (EC 2.1.1): S-adenosyl-L-methionine + bixin = bixin dimethyl ester + S-adenosyl-L-homocysteine
   note: natural substrates
   ids: MetaCyc RXN-8239
-  (EC 1.2.1): bixin aldehyde + H2O + NAD+ = norbixin + NADH + H+
   note: natural substrates
   ids: MetaCyc RXN-8237
Gene names in square brackets are Swiss-Prot proteins with that EC number.